EC 2.7.1.1: hexokinase (BRENDA) (part 12 of 17)
Reaction: ATP + D-hexose = ADP + D-hexose 6-phosphate

Protein in Solanum tuberosum: cv. Desiree, 3 isoenzymes: HK1, HK2, HK3 [Renz 1993a, Renz 1993b]; HXK1 (O64390), HXK2 (Q9SQ76) [Claeyssen 2007]; studied in [Moisan 2011, Claeyssen 2013]
Natural substrates and products in Solanum tuberosum: D-glucose + ATP -> D-glucose 6-phosphate + ADP (organ- and development-specific changes in the abundance of the various enzyme forms contribute to the regulation of hexose metabolism) [Renz 1993a]; D-glucose + ATP -> D-glucose 6-phosphate + ADP (glucose metabolism) [Renz 1993b]
Substrates and products in Solanum tuberosum: D-fructose + ATP -> ADP + D-fructose 6-phosphate (HK3: 16% of the activity with glucose) [Renz 1993a]; D-fructose + ATP -> ADP + D-fructose 6-phosphate (HK1: 4% of the activity with glucose, HK2: 3% of the activity with glucose) [Renz 1993a, Renz 1993b]; D-glucose + ATP -> ADP + D-glucose 6-phosphate [Renz 1993a, Renz 1993b]; D-fructose + ATP -> ADP + D-fructose 6-phosphate (HK3: 5% of the activity with glucose) [Renz 1993b]; D-mannose + ATP -> ADP + D-mannose 6-phosphate (HK1: 53% of the activity with glucose, HK2: 22% of the activity with glucose, HK3: 45% of the activity with glucose) [Renz 1993b]; GTP + D-glucose -> GDP + D-glucose 6-phosphate [Renz 1993b]; UTP + D-glucose -> UDP + D-glucose 6-phosphate [Renz 1993b]; ATP + D-glucose -> ADP + D-glucose 6-phosphate [Claeyssen 2007]
Cofactors in Solanum tuberosum: ATP [Renz 1993a, Renz 1993b]
Metals and ions in Solanum tuberosum: Mg2+ (Mg2+-dependent) [Renz 1993b]
Inhibitors (-) in Solanum tuberosum: ADP (isoenzymes HK1 and HK2, competitive to ATP, 0.5 mM: 4-5fold inhibition) [Renz 1993b]; AMP (weak) [Renz 1993b]; D-glucose 6-phosphate (isoenzyme HK1, not HK2, noncompetitive to glucose) [Renz 1993b]; UDP (weak) [Renz 1993b]; UMP (very weak) [Renz 1993b]; ADP (hexokinase 1) [Claeyssen 2007]; D-glucose 6-phosphate (hexokinase 1) [Claeyssen 2007]; D-glucose 6-phosphate has no effect; no inhibition of hexokinase 2: D-glucose 6-phosphate [Claeyssen 2007]
Ki in Solanum tuberosum: 0.04 mM for ADP (HK1) [Renz 1993b]; 0.108 mM for ADP (HK2) [Renz 1993b]; 4.1 mM for D-glucose 6-phosphate (HK1, at pH 7) [Renz 1993b]; 0.04 mM for ADP [Claeyssen 2007]; 0.04 mM for ADP (hexokinase 1) [Claeyssen 2007]; 0.11 mM for ADP [Claeyssen 2007]; 0.11 mM for ADP (hexokinase 2) [Claeyssen 2007]; 4 mM for D-glucose 6-phosphate (pH 7, hexokinase 1) [Claeyssen 2007]
KM in Solanum tuberosum: 0.035 mM for D-glucose (HK3) [Renz 1993b]; 0.038 mM for D-mannose (HK3) [Renz 1993b]; 0.041 mM for D-glucose (HK1) [Renz 1993b]; 0.052 mM for D-mannose (HK1) [Renz 1993b]; 0.09 mM for ATP (HK1) [Renz 1993b]; 0.13 mM for D-glucose (HK2) [Renz 1993b]; 0.28 mM for ATP (HK2) [Renz 1993b]; 0.29 mM for D-mannose (HK2) [Renz 1993b]; 0.56 mM for ATP (HK3) [Renz 1993b]; 8.7 mM for D-fructose (HK3) [Renz 1993b]; 11 mM for D-fructose (HK1) [Renz 1993b]; 22 mM for D-fructose (HK2) [Renz 1993b]
Specific activity in Solanum tuberosum: 0.06 µmol/min/mg (HK3, at pH 8) [Renz 1993a]; 0.72 µmol/min/mg (HK2, at pH 8) [Renz 1993a]; 0.84 µmol/min/mg (HK1, at pH 8) [Renz 1993a]
Function in Solanum tuberosum: malfunction (transgenic Solanum tuberosum roots are altered in their hexokinase activity by transformation with an hexokinase cDNA in sense or antisense orientation. Altering root hexokinase activity levels impacts on growth rate and hexokinase has a high flux control coefficient over glucose phosphorylation but does not control glycolytic flux or respiration rate. It is concluded that futile cycling of hexose-phosphate can be partially responsible for the differences in energetic status in roots with high and low hexokinase activity and possibly cause the observed alterations in growth in transgenic roots) [Claeyssen 2013]
Source tissue in Solanum tuberosum: tuber (developing) [Renz 1993a, Renz 1993b]; tuber (organ- and development-specific changes in the abundance of the 3 isoenzymes) [Renz 1993a]; tuber [Claeyssen 2007]; root [Claeyssen 2013]
Subunits in Solanum tuberosum: monomer [Moisan 2011]
Molecular weight in Solanum tuberosum: 66000 Da (HK1 and HK2, gel filtration) [Renz 1993a]; 51000 Da (SDS-PAGE) [Moisan 2011]
pH optimum in Solanum tuberosum: 8 (assay at) [Renz 1993a, Renz 1993b]; 7.3-8.2 (HK 1) [Renz 1993b]; 7.5-9 (HK 2) [Renz 1993b]
pH range in Solanum tuberosum: 6.7-9 (pH 6.7: about 40% of activity maximum, pH 9: about 70% of activity maximum, isoenzyme HK1) [Renz 1993b]
Storage in Solanum tuberosum: -180°C, 2 months, stable [Renz 1993a]
Purification in Solanum tuberosum: 3 isoenzymes: HK1: 140fold, HK2: 40fold, HK3: 25fold [Renz 1993a]; partial [Renz 1993a, Renz 1993b]; using hydrophobic-interaction chromatography on a butyl-sepharose 4 Fast Flow column. Main hexokinase isoform is purified to homogeneity using further chromatographic separations on red dye, DEAE Fractogel, hydroxyapatite, cibacron blue, and MonoQ matrices [Moisan 2011]
Names used in Solanum tuberosum: hexokinase 1 [Claeyssen 2007]; hexokinase 2 [Claeyssen 2007]; HK1 [Claeyssen 2007]; HK2 [Claeyssen 2007]; hexokinase [Moisan 2011, Claeyssen 2013]

Protein in Bos taurus: hexokinase II [Vandercammen 1991]; studied in [Machado de Domenech 1980, Cesar 2002]; hexokinase I [Muzi 2001]; HK1 (Q5W5U3) [Andreoni 2005]
Natural substrates and products in Bos taurus: D-glucose + ATP -> D-glucose 6-phosphate + ADP (glucose metabolism) [Muzi 2001]; D-glucose + ATP -> D-glucose 6-phosphate + ADP (cerebral glycolytic metabolism, mechanisms for regulation of mitochondrial hexokinase activity may depend on the ratio of type A:type B sites) [Cesar 2002]; ATP + D-glucose -> ADP + D-glucose 6-phosphate (involved in glucose catabolism) [Andreoni 2005]
Substrates and products in Bos taurus: ATP + 2-deoxy-D-glucose -> ADP + 2-deoxy-D-glucose 6-phosphate [Vandercammen 1991, Muzi 2001]; D-glucose + ATP -> ADP + D-glucose 6-phosphate [Vandercammen 1991, Machado de Domenech 1980, Muzi 2001]; ATP + 2-deoxy-2-fluoro-D-glucose -> ADP + 2-deoxy-2-fluoro-D-glucose 6-phosphate (good substrate) [Machado de Domenech 1980]; ATP + 5-thio-D-glucose -> ADP + 5-thio-D-glucose 6-phosphate (very slow phosphorylation) [Machado de Domenech 1980]; ATP + D-mannosamine -> ADP + D-mannosamine 6-phosphate (fairly good substrate) [Machado de Domenech 1980]; 2-fluoro-2-deoxy-D-glucose + ATP -> 2-fluoro-2-deoxy-D-glucose 6-phosphate + ADP [Muzi 2001]; D-glucose + ATP -> ADP + D-glucose 6-phosphate (hexokinase bound at type A and B sites of brain mitochondria selectively uses intramitochondrial ATP as substrate, but hexokinase bound at type B sites, after removal of enzyme of type A sites, shows no such selectivity) [Cesar 2002]; ATP + 2-deoxy-2-fluoro-D-glucose -> ADP + 2-deoxy-2-fluoro-D-glucose 6-phosphate [Andreoni 2005]; ATP + D-glucose -> ADP + D-glucose 6-phosphate [Andreoni 2005]; the active site is located in the C-terminal domain [Andreoni 2005]
Cofactors in Bos taurus: ATP [Vandercammen 1991, Machado de Domenech 1980, Muzi 2001, Cesar 2002]; ATP (MgATP2-) [Andreoni 2005]
Metals and ions in Bos taurus: Mg2+ (MgATP2-) [Andreoni 2005]
Inhibitors (-) in Bos taurus: enzymes from rat brain and bovine heart are not inhibited by palmitoyl-CoA or regulatory protein [Vandercammen 1991]; 5-thio-D-glucose [Machado de Domenech 1980]; 1,5-Anhydro-D-glucitol 6-phosphate (hexokinase bound at type A and type B sites of brain mitochondria is relatively insensitive, hexokinase bound at type B sites, after removal of enzyme of type A sites, shows increased sensitivity) [Cesar 2002]; D-Glucose 1,6-bisphosphate (competitive versus MgATP2-, low concentration of phosphate counteract) [Andreoni 2005]; D-glucose 6-phosphate (competitive versus MgATP2-) [Andreoni 2005]
Ki in Bos taurus: 0.1 mM for 5-thio-D-glucose (inhibition of fructose phosphorylation, at 37°C, pH 7.4) [Machado de Domenech 1980]; 0.033 mM for D-Glucose 1,6-bisphosphate (pH 7.2, 37°C, recombinant catalytic C-terminal domain, versus MgATP2-) [Andreoni 2005]; 0.036 mM for D-Glucose 1,6-bisphosphate (pH 7.2, 37°C, recombinant full length enzyme, versus MgATP2-) [Andreoni 2005]; 0.045 mM for D-glucose 6-phosphate (pH 7.2, 37°C, recombinant full length enzyme) [Andreoni 2005]; 0.066 mM for D-glucose 6-phosphate (pH 7.2, 37°C, recombinant catalytic C-terminal domain) [Andreoni 2005]
KM in Bos taurus: 0.125 mM for 2-deoxy-D-glucose [Vandercammen 1991]; 0.2 mM for 2-deoxy-2-fluoro-D-glucose (at 37°C, pH 7.4) [Machado de Domenech 1980]; 0.032-0.034 mM for D-glucose (HK I, at 25°C, pH 7.4) [Muzi 2001]; 0.055-0.062 mM for 2-fluoro-2-deoxy-D-glucose (HK I, at 25°C, pH 7.4) [Muzi 2001]; 0.152 mM for 2-deoxy-D-glucose (HKI, at 25°C, pH 7.4) [Muzi 2001]; 0.047 mM for D-glucose (pH 7.2, 37°C, recombinant catalytic C-terminal domain) [Andreoni 2005]; 0.072 mM for D-glucose (pH 7.2, 37°C, recombinant full length enzyme) [Andreoni 2005]; 0.67 mM for ATP (pH 7.2, 37°C, recombinant full length enzyme) [Andreoni 2005]; 0.67 mM for ATP (ATP in form of MgATP2-) [Andreoni 2005]; 0.98 mM for ATP (pH 7.2, 37°C, recombinant catalytic C-terminal domain) [Andreoni 2005]; 0.98 mM for ATP (ATP in form of MgATP2-) [Andreoni 2005]
Specific activity in Bos taurus: 1.44 µmol/min/mg (cell extract of recombinant Escherichia coli expressing the full length enzyme) [Andreoni 2005]; 3.5 µmol/min/mg (cell extract of recombinant Escherichia coli expressing the catalytic C-terminal domain of the enzyme) [Andreoni 2005]; 94 µmol/min/mg (purified recombinant full length enzyme) [Andreoni 2005]; 141 µmol/min/mg (purified recombinant catalytic C-terminal domain of the enzyme) [Andreoni 2005]
Localisation in Bos taurus: mitochondrion (bound at type A sites and type B sites of brain mitochondria, ratio of type A:type B is 40:60, enzyme bound at type A sites is releaved by glucose 6-phosphate, but not that of type B sites) [Cesar 2002]
Source tissue in Bos taurus: heart [Vandercammen 1991]; brain [Machado de Domenech 1980, Cesar 2002, Andreoni 2005]; glioma cell (hexokinase I, predominant in normal brain) [Muzi 2001]
Subunits in Bos taurus: x * 111000, recombinant full length enzyme, SDS-PAGE, x * 56000, recombinant catalytic C-terminal domain, SDS-PAGE [Andreoni 2005]; the active site is located in the C-terminal domain [Andreoni 2005]
Molecular weight in Bos taurus: 56000 Da (x * 111000, recombinant full length enzyme, SDS-PAGE, x * 56000, recombinant catalytic C-terminal domain, SDS-PAGE) [Andreoni 2005]; 111000 Da (x * 111000, recombinant full length enzyme, SDS-PAGE, x * 56000, recombinant catalytic C-terminal domain, SDS-PAGE) [Andreoni 2005]
pH optimum in Bos taurus: 7.4 (assay at) [Muzi 2001]; 8 [Andreoni 2005]
pH range in Bos taurus: 6-9 [Andreoni 2005]
Temperature optimum in Bos taurus: 25 °C (assay at) [Muzi 2001]; 37 °C (assay at) [Andreoni 2005]
Cloning in Bos taurus: type I enzyme, DNA and amino acid sequence determination and analysis, functional expression of soluble full length enzyme and of the soluble C-terminal domain in Escherichia coli strain BL21(DE3) [Andreoni 2005]
Purification in Bos taurus: partial [Machado de Domenech 1980]; recombinant full length enzyme and C-terminal domain from Escherichia coli strain BL21(DE3) by ion exchange, hydrophobic interaction, anddye ligand affinity chromatography, and gel filtration [Andreoni 2005]
Names used in Bos taurus: hexokinase type I [Andreoni 2005]; HK1 [Andreoni 2005]

Protein in Sulfurisphaera tokodaii: ST2354 (Q96Y14) [Nishimasu 2006, Nishimasu 2007]
Natural substrates and products in Sulfurisphaera tokodaii: ATP + D-glucose -> ADP + D-glucose 6-phosphate (in Sulfolobus tokodaii this is the sole enzyme responsible for the phosphorylation of glucose in vivo) [Nishimasu 2006]
Substrates and products in Sulfurisphaera tokodaii: ATP + 2-deoxy-D-glucose -> ADP + 2-deoxy-D-glucose 6-phosphate [Nishimasu 2006]; ATP + D-fructose -> ADP + D-fructose 6-phosphate [Nishimasu 2006]; ATP + D-glucosamine -> ADP + D-glucosamine 6-phosphate [Nishimasu 2006]; ATP + D-glucose -> ADP + D-glucose 6-phosphate [Nishimasu 2006]; ATP + D-mannose -> ADP + D-mannose 6-phosphate [Nishimasu 2006]; ATP + N-acetyl-D-glucosamine -> ADP + N-acetyl-D-glucosamine 6-phosphate [Nishimasu 2006]; CTP + D-glucose -> CDP + D-glucose 6-phosphate (81% of the activity with ATP) [Nishimasu 2006]; GTP + D-glucose -> GDP + D-glucose 6-phosphate (52% of the activity with ATP) [Nishimasu 2006]; ITP + D-glucose -> IDP + D-glucose 6-phosphate (64% of the activity with ATP) [Nishimasu 2006]; galactose is phosphorylated at rates of 0.8 and 0.08 U/mg at concentrations of 1 and 10 mM, respectively. Ribose, xylose, N-acetylmannosamine, glucose-1-phosphate, and fructose-6-phosphate (10 mM) are not phosphorylated by the enzyme [Nishimasu 2006]; UTP + D-glucose -> UDP + D-glucose 6-phosphate (37% of the activity with ATP) [Nishimasu 2006]
Metals and ions in Sulfurisphaera tokodaii: Co2+ (no activity is detected without a divalent cation. 100, 153, and 80% relative activity in the presence of Mg2+, Co2+, and Mn2+, respectively, at 4 mM) [Nishimasu 2006]; Mg2+ (no activity is detected without a divalent cation. 100, 153, and 80% relative activity in the presence of Mg2+, Co2+, and Mn2+, respectively, at 4 mM) [Nishimasu 2006]; Mn2+ (no activity is detected without a divalent cation. 100, 153, and 80% relative activity in the presence of Mg2+, Co2+, and Mn2+, respectively, at 4 mM) [Nishimasu 2006]; no activity in the presence of Zn2+ [Nishimasu 2006]; Mg2+ (direct visualization of the binding mode for magnesium to hexokinase) [Nishimasu 2007]
Inhibitors (-) in Sulfurisphaera tokodaii: ADP (1 mM, 92% inhibition. Competitive inhibition versus ATP, noncompetitive inhibition versus D-glucose) [Nishimasu 2006]; AMP (1 mM, 73% inhibition) [Nishimasu 2006]; CDP (1 mM, 33% inhibition) [Nishimasu 2006]; D-fructose 6-phosphate (10 mM, 33% inhibition) [Nishimasu 2006]; diphosphate (10 mM, 54% inhibition) [Nishimasu 2006]
Ki in Sulfurisphaera tokodaii: 0.018 mM for ADP (pH 7.5, 50°C) [Nishimasu 2006]
KM in Sulfurisphaera tokodaii: 0.05 mM for D-glucose (pH 7.5, 50°C, ATP as phosphoryl donor) [Nishimasu 2006]; 0.12 mM for ATP (pH 7.5, 50°C, D-glucose as phosphoryl acceptor) [Nishimasu 2006]; 0.13 mM for D-mannose (pH 7.5, 50°C, ATP as phosphoryl donor) [Nishimasu 2006]; 0.23 mM for D-glucosamine (pH 7.5, 50°C, ATP as phosphoryl donor) [Nishimasu 2006]; 0.32 mM for N-acetyl-D-glucosamine (pH 7.5, 50°C, ATP as phosphoryl donor) [Nishimasu 2006]; 0.44 mM for 2-deoxy-D-glucose (pH 7.5, 50°C, ATP as phosphoryl donor) [Nishimasu 2006]; 0.52 mM for CTP (pH 7.5, 50°C, D-glucose as phosphoryl acceptor) [Nishimasu 2006]; 30 mM for D-fructose (pH 7.5, 50°C, ATP as phosphoryl donor) [Nishimasu 2006]
kcat/KM in Sulfurisphaera tokodaii: 1.4 mM-1 s-1 for D-fructose (pH 7.5, 50°C) [Nishimasu 2006]; 52 mM-1 s-1 for CTP (pH 7.5, 50°C) [Nishimasu 2006]; 100 mM-1 s-1 for N-acetyl-D-glucosamine (pH 7.5, 50°C) [Nishimasu 2006]; 170 mM-1 s-1 for 2-deoxy-D-glucose (pH 7.5, 50°C) [Nishimasu 2006]; 247 mM-1 s-1 for D-glucosamine (pH 7.5, 50°C) [Nishimasu 2006]; 259 mM-1 s-1 for ATP (pH 7.5, 50°C) [Nishimasu 2006]; 420 mM-1 s-1 for D-mannose (pH 7.5, 50°C) [Nishimasu 2006]; 717 mM-1 s-1 for D-glucose (pH 7.5, 50°C) [Nishimasu 2006]
Specific activity in Sulfurisphaera tokodaii: 26 µmol/min/mg (pH 7.5, 50°C, substrate: D-glucose) [Nishimasu 2006]
Subunits in Sulfurisphaera tokodaii: dimer (2 * 32000, SDS-PAGE) [Nishimasu 2006]; dimer (2 * 32100, calculated from sequence) [Nishimasu 2006]
Molecular weight in Sulfurisphaera tokodaii: 32000 Da (2 * 32000, SDS-PAGE) [Nishimasu 2006]; 32100 Da (2 * 32100, calculated from sequence) [Nishimasu 2006]; 64000 Da (gel filtration) [Nishimasu 2006]
pH optimum in Sulfurisphaera tokodaii: 7.5 [Nishimasu 2006]
pH range in Sulfurisphaera tokodaii: 6.5-9 (more than 60% of the maximal activity in the pH range of 6.5 to 9.0) [Nishimasu 2006]
Temperature optimum in Sulfurisphaera tokodaii: 80 °C (assay at) [Nishimasu 2006]
Thermal stability in Sulfurisphaera tokodaii: 80 °C (pH 7.5, 120 min, 14% loss of activity) [Nishimasu 2006]; 90 °C (pH 7.5, 120 min, 80% loss of activity) [Nishimasu 2006]
Crystal structure in Sulfurisphaera tokodaii: hanging drop vapor diffusion method at 25°C. Crystal structures of StHK in four different forms: (i) apo-form, (ii) binary complex with glucose, (iii) binary complex with ADP, and (iv) quaternary complex with xylose, Mg2+, and ADP. Forms i and iii are in the open state, and forms ii and iv are in the closed state, indicating that sugar binding induces a large conformational change, whereas ADP binding does not [Nishimasu 2007]; hanging drop vapor diffusion method. Crystal structures of StHK in four different forms: (i) apo-form, (ii) binary complex with glucose, (iii) binary complex with ADP, and (iv) quaternary complex with xylose, Mg2+, and ADP. Forms i and iii are in the open state, and forms ii and iv are in the closed state, indicating that sugar binding induces a large conformational change, whereas ADP binding does not [Nishimasu 2007]
Cloning in Sulfurisphaera tokodaii: expression in Escherichia coli [Nishimasu 2006]
Purification in Sulfurisphaera tokodaii: recombinant enzyme [Nishimasu 2006]
Names used in Sulfurisphaera tokodaii: ATP-dependent hexokinase [Nishimasu 2006, Nishimasu 2007]; STK_23540 (locus name) [Nishimasu 2006]; StoHK [Nishimasu 2006]; StHK [Nishimasu 2007]

Protein in Nicotiana tabacum: cv. Samsun, 3 isozymes: 1 membrane-bound, 2 soluble [Sindelar 2003]; HXK2 (Q6Q8A5) (isozyme hexokinase 2) [Giese 2005]; studied in [Kim 2013]
Natural substrates and products in Nicotiana tabacum: ATP + D-fructose -> ADP + D-fructose 6-phosphate [Sindelar 2003, Giese 2005]; ATP + D-glucose -> ADP + D-glucose 6-phosphate [Sindelar 2003]; ATP + D-glucose -> ADP + D-glucose 6-phosphate (isozyme hexokinase 2 plays a role in starch and secondary metabolism in starch sheath, xylem parenchyma, guard cells, and root tips) [Giese 2005]; ATP + D-mannose -> ADP + D-mannose 6-phosphate [Giese 2005]
Substrates and products in Nicotiana tabacum: ATP + D-glucose -> ADP + D-glucose 6-phosphate [Giese 2005, Kim 2013]
Cofactors in Nicotiana tabacum: ATP [Sindelar 2003, Giese 2005]
Metals and ions in Nicotiana tabacum: Mg2+ [Sindelar 2003, Giese 2005]
Activators (+) in Nicotiana tabacum: increased activity of the cytosolic and non-cytosolic isozymes induced by tobacco mosaic virus TMV [Sindelar 2003]
KM in Nicotiana tabacum: kinetics of isozyme hexokinase 2 [Giese 2005]; 0.025 mM for D-fructose (pH 8.4, 30°C, recombinant isozyme hexokinase 2) [Giese 2005]; 0.06 mM for D-glucose (pH 8.4, 30°C, recombinant isozyme hexokinase 2) [Giese 2005]; 0.149 mM for D-mannose (pH 8.4, 30°C, recombinant isozyme hexokinase 2) [Giese 2005]
Specific activity in Nicotiana tabacum: 0.114 µmol/min/mg (healthy leaves, soluble glucokinase activity) [Sindelar 2003]; 0.199 µmol/min/mg (TMV-infected leaves, soluble glucokinase activity) [Sindelar 2003]; 0.574 µmol/min/mg (healthy leaves, particulate glucokinase activity) [Sindelar 2003]; 0.609 µmol/min/mg (healthy leaves, soluble fructokinase activity) [Sindelar 2003]; 0.688 µmol/min/mg (healthy leaves, particulate fructokinase activity) [Sindelar 2003]; 0.688 µmol/min/mg (healthy leaves, total glucokinase activity) [Sindelar 2003]; 0.693 µmol/min/mg (TMV-infected leaves, particulate glucokinase activity) [Sindelar 2003]; 0.892 µmol/min/mg (TMV-infected leaves, total glucokinase activity) [Sindelar 2003]; 1.297 µmol/min/mg (healthy leaves, total fructokinase activity) [Sindelar 2003]
Function in Nicotiana tabacum: malfunction (after silencing NtHXK1 using RNAi plants show stunted growth and leaf chlorosis) [Kim 2013]; malfunction (overexpression of NtHXK1 results in elevated glucose phosphorylation activity in leaf extracts or chloroplasts. NtHXK1 is able to complement the glucose-insensitive Arabidopsis mutant gin2-1 suggesting that NtHXK1 can take over glucose sensing functions) [Kim 2013]
Localisation in Nicotiana tabacum: cytosol (2 soluble isozymes, increased activity of the cytosolic and non-cytosolic isozymes induced by tobacco mosaic virus infection) [Sindelar 2003]; particle-bound (1 particulate isozyme, increased activity of the cytosolic and non-cytosolic isozymes induced by tobacco mosaic virus infection) [Sindelar 2003]; chloroplast stroma (hexokinase 2, enzyme contains a putative cleavable chloroplast transit peptide of 30 amino acids) [Giese 2005]; mitochondrial membrane [Kim 2013]
Source tissue in Nicotiana tabacum: leaf (changes in the cytosolic and non-cytosolic isozyme complexes induced by tobacco mosaic virus infection) [Sindelar 2003]; bundle sheath (vascular starch sheath) [Giese 2005]; guard cell [Giese 2005]; leaf [Giese 2005, Kim 2013]; parenchyma (xylem) [Giese 2005]; root tip [Giese 2005]; xylem (parenchym) [Giese 2005]
Variants in Nicotiana tabacum: construction of transgenic tobacco plants overexpressing isozyme hexokinase 2 via Agrobacterium tumefaciens infection system [Giese 2005]
Subunits in Nicotiana tabacum: x * 54000, about, amino acid sequence calculation [Giese 2005]
Molecular weight in Nicotiana tabacum: 54000 Da (x * 54000, about, amino acid sequence calculation) [Giese 2005]
pH optimum in Nicotiana tabacum: 8 (assay at) [Sindelar 2003]; 8 [Giese 2005]; 8.5 (assay at) [Kim 2013]
pH range in Nicotiana tabacum: 5.2-9.2 [Giese 2005]
Temperature optimum in Nicotiana tabacum: 25 °C (assay at) [Sindelar 2003]; 30 °C (assay at) [Giese 2005]
Cloning in Nicotiana tabacum: isozyme hexokinase 2, promotor isolation and analysis, in vitro transcription and translation, and import of intact precursor proteins, native or fused to GFP, into stroma of chloroplasts of spinach or pea, expression in transgenic tobacco plants via Agrobacterium tumefaciens infection system [Giese 2005]
Purification in Nicotiana tabacum: partially, subcellular fractionation by anion exchange chromatography of isozymes from healthy and TMV-infected leaves [Sindelar 2003]
Names used in Nicotiana tabacum: hexokinase 2 [Giese 2005]; Hxk2 [Giese 2005]; enzyme is a type A hexokinase [Giese 2005]; hexokinase 1 [Kim 2013]; NtHXK1 [Kim 2013]

Protein in Bubalus bubalis: hexokinase I [Cesar 1997]
Reaction and mechanism in Bubalus bubalis: ATP + D-hexose = ADP + D-hexose 6-phosphate (random sequential mechanism) [Cesar 1997]
Substrates and products in Bubalus bubalis: ATP + 2-deoxy-D-glucose -> ADP + 2-deoxy-D-glucose 6-phosphate (30% of the activity with glucose) [Cesar 1997]; D-fructose + ATP -> ADP + D-fructose 6-phosphate (46.3% of the activity with glucose) [Cesar 1997]; D-glucosamine + ATP -> ADP + D-glucosamine 6-phosphate (44.9% of the activity with glucose) [Cesar 1997]; D-glucose + ATP -> ADP + D-glucose 6-phosphate (MgATP2-) [Cesar 1997]; D-mannose + ATP -> ADP + D-mannose 6-phosphate (27.2% of the activity with glucose) [Cesar 1997]; not: UTP [Cesar 1997]; not: N-acetyl-D-glucosamine [Cesar 1997]; not: D-galactose [Cesar 1997]; not: GTP [Cesar 1997]; not: CTP [Cesar 1997]
Cofactors in Bubalus bubalis: ATP [Cesar 1997]
Inhibitors (-) in Bubalus bubalis: 2,3-diphosphoglycerate [Cesar 1997]; 2-phosphoglycerate [Cesar 1997]; 3-phosphoglycerate [Cesar 1997]; ADP (mixed inhibitor versus both MgATP2- and glucose) [Cesar 1997]; ATP (uncomplexed, competitive to MgATP2-, erythrocyte enzyme) [Cesar 1997]; D-fructose 1,6-diphosphate [Cesar 1997]; D-fructose 6-phosphate [Cesar 1997]; D-glucose 1,6-diphosphate [Cesar 1997]; D-glucose 6-phosphate (strong inhibition, potential physiological effector) [Cesar 1997]; Mg2+ [Cesar 1997]; phosphate [Cesar 1997]
Ki in Bubalus bubalis: 0.034 mM for D-glucose 6-phosphate (at 30°C, pH 8.1) [Cesar 1997]; 0.127 mM for D-glucose 1,6-diphosphate (at 30°C, pH 8.1) [Cesar 1997]; 0.88 mM for D-fructose 6-phosphate (at 30°C, pH 8.1) [Cesar 1997]; 1.5 mM for ADP (versus MgATP2-, at 30°C, pH 8.1) [Cesar 1997]; 3.6 mM for ATP (at 30°C, pH 8.1) [Cesar 1997]; 3.6 mM for ADP (versus glucose, at 30°C, pH 8.1) [Cesar 1997]; 4.6 mM for D-fructose 1,6-diphosphate (at 30°C, pH 8.1) [Cesar 1997]; 14 mM for 2,3-diphosphoglycerate (at 30°C, pH 8.1) [Cesar 1997]; 14 mM for 2-phosphoglycerate (at 30°C, pH 8.1) [Cesar 1997]; 17.9 mM for phosphate (at 30°C, pH 8.1) [Cesar 1997]; 21 mM for 3-phosphoglycerate (at 30°C, pH 8.1) [Cesar 1997]; 36 mM for Mg2+ (at 30°C, pH 8.1) [Cesar 1997]
KM in Bubalus bubalis: 0.012 mM for D-glucose (at 30°C, pH 8.1) [Cesar 1997]; 0.024 mM for D-mannose (at 30°C, pH 8.1) [Cesar 1997]; 0.116 mM for D-glucosamine (at 30°C, pH 8.1) [Cesar 1997]; 0.125 mM for ATP (MgATP2-, at 30°C, pH 8.1) [Cesar 1997]; 0.134 mM for 2-deoxy-D-glucose (at 30°C, pH 8.1) [Cesar 1997]; 1.44 mM for D-fructose (at 30°C, pH 8.1) [Cesar 1997]
Specific activity in Bubalus bubalis: 13.06 µmol/min/mg (at 30 °C, pH 8.1) [Cesar 1997]
Source tissue in Bubalus bubalis: erythrocyte (only one enzyme form) [Cesar 1997]; erythrocyte (hexokinase type I) [Cesar 1997]
Molecular weight in Bubalus bubalis: 200000 Da (gel filtration) [Cesar 1997]; 200000 Da (tendency of 100 kDa hexokinases to aggregate) [Cesar 1997]
pH optimum in Bubalus bubalis: 8-8.6 [Cesar 1997]
Temperature optimum in Bubalus bubalis: 30 °C (assay at) [Cesar 1997]
pI in Bubalus bubalis: 6.3-6.8 (isoelectric focusing) [Cesar 1997]
Purification in Bubalus bubalis: partial, 52240fold [Cesar 1997]

Protein in Drosophila melanogaster: Samarkand, adult; multiple forms: Hex A, Hex B and Hex C [Lee 1982]; Samarkand, adult; Hex A and Hex C [Moser 1980]
Substrates and products in Drosophila melanogaster: 2'-dATP + D-glucose -> 2'-dADP + D-glucose 6-phosphate (Hex A: 73% of the activity with ATP, Hex B: 76% of the activity with ATP, Hex C: 80% of the activity with ATP) [Lee 1982, Moser 1980]; ATP + 2-deoxy-D-glucose -> ADP + 2-deoxy-D-glucose 6-phosphate (Hex A: 93% of the activity with glucose, Hex B: 51% of the activity with glucose, Hex C: 48% of the activity with glucose) [Lee 1982, Moser 1980]; CTP + D-glucose -> CDP + D-glucose 6-phosphate (Hex B: 5% of the activity with ATP, Hex C: 11% of the activity with ATP, not Hex A) [Lee 1982, Moser 1980]; D-fructose + ATP -> ADP + D-fructose 6-phosphate (Hex A: 50% of the activity with glucose, Hex B: 41% of the activity with glucose, Hex C: 134% of the activity with glucose) [Lee 1982, Moser 1980]; D-glucosamine + ATP -> ADP + D-glucosamine 6-phosphate (Hex A: 19% of the activity with glucose, Hex C: 44% of the activity with glucose, not Hex B) [Lee 1982, Moser 1980]; D-glucose + ATP -> ADP + D-glucose 6-phosphate (the binding of glucose does not depend on ATP, and vice versa) [Lee 1982]; D-mannose + ATP -> ADP + D-mannose 6-phosphate (Hex A: 100% of the activity with glucose, Hex B: 98% of the activity with glucose, Hex C: 44% of the activity with glucose) [Lee 1982, Moser 1980]; 2'-dATP + D-glucose -> 2'-dADP + D-glucose 6-phosphate (73% of the activity with ATP) [Moser 1980]; ATP + 2-deoxy-D-glucose -> ADP + 2-deoxy-D-glucose 6-phosphate (93% of the activity with glucose) [Moser 1980]; D-fructose + ATP -> ADP + D-fructose 6-phosphate (50% of the activity with glucose) [Moser 1980]; D-glucose + ATP -> ADP + D-glucose 6-phosphate [Moser 1980]
Cofactors in Drosophila melanogaster: ATP [Lee 1982, Moser 1980]
Specific activity in Drosophila melanogaster: 60 µmol/min/mg (enzyme form Hex C, at 25°C, pH 8) [Lee 1982, Moser 1980]; 137 µmol/min/mg (enzyme form Hex A, at 25°C, pH 8) [Lee 1982, Moser 1980]
Source tissue in Drosophila melanogaster: larva (Hex B predominates in larval extract, Hex A is completely absent) [Lee 1982, Moser 1980]; whole body (adult, Hex A, Hex B and Hex C) [Lee 1982]
Subunits in Drosophila melanogaster: monomer [Lee 1982]; monomer (1 * 47000, isoenzyme Hex A, SDS-PAGE) [Moser 1980]; monomer (1 * 42000, isoenzyme Hex C2, SDS-PAGE) [Moser 1980]; monomer (1 * 48000, isoenzyme Hex B2, SDS-PAGE) [Moser 1980]
Molecular weight in Drosophila melanogaster: 40000-50000 Da (Hex A, Hex B and Hex C) [Lee 1982, Moser 1980]; 40000-50000 Da (gel filtration) [Moser 1980]; 42000 Da (Hex C2, gel filtration) [Moser 1980]; 42000 Da (isoenzyme Hex C2, gel filtration) [Moser 1980]; 47000 Da (Hex A, gel filtration) [Moser 1980]; 47000 Da (isoenzyme Hex A, gel filtration) [Moser 1980]; 48000 Da (Hex B2, gel filtration) [Moser 1980]; 48000 Da (isoenzyme Hex B2, gel filtration) [Moser 1980]
pH optimum in Drosophila melanogaster: 7.5-9 [Moser 1980]
pH range in Drosophila melanogaster: 5.5-7.5 (activity increases more than 10fold over the range of pH 5.5-7.5, after which the activity remains constant until pH 9) [Moser 1980]
Temperature optimum in Drosophila melanogaster: 25 °C (assay at) [Lee 1982, Moser 1980]
pI in Drosophila melanogaster: 6.1 (Hex C1, isoelectric focusing) [Lee 1982, Moser 1980]; 6.4 (Hex C2, isoelectric focusing) [Lee 1982, Moser 1980]; 4.9 (Hex A, isoelectric focusing) [Moser 1980]; 5.15 (Hex B1, isoelectric focusing) [Moser 1980]; 5.3 (Hex B2, isoelectric focusing) [Moser 1980]
Thermal stability in Drosophila melanogaster: glucose protects against inactivation at higher temperatures [Moser 1980]; 54 °C (in 0.1 M Tris-HCl, pH 8, all 3 isoforms are inactivated in a time-dependent manner, Hex A and Hex B are more stable than Hex C, glucose protects against thermal inactivation, but not 4 mM ATP) [Moser 1980]
Stability in Drosophila melanogaster: ATP, 4 mM, no protection against thermal inactivation [Moser 1980]; D-glucose protects against inactivation at higher temperatures [Moser 1980]
Cloning in Drosophila melanogaster: Hex A and Hex B are products of the same structural gene, but differ by epigenetic or posttranslational modifications, the gene is mapped on the X chromosome, Hex C is mapped on the second chromosome, Hex C1 and C2 are genetic variants [Lee 1982, Moser 1980]
Purification in Drosophila melanogaster: purification of 2 enzyme forms: Hex A: 1370fold, Hex C2: 600fold [Lee 1982, Moser 1980]

References:
[Lee 1982] Lee, C.Y. Hexokinases from Drosophila melanogaster (1982), Methods Enzymol., 90, 16-21.
[Vandercammen 1991] Vandercammen, A.; Van Schaftingen, E. Competitive inhibition of liver glucokinase by its regulatory protein (1991), Eur. J. Biochem., 200, 545-551.
[Machado de Domenech 1980] Machado de Domenech, E.E.; Sols, A. Specificity of hexokinases towards some uncommon substrates and inhibitors (1980), FEBS Lett., 119, 174-176.
[Moser 1980] Moser, D.; Johnson, L.; Lee, C.Y. Multiple forms of Drosophila hexokinase. Purification, biochemical and immunological characterization (1980), J. Biol. Chem., 255, 4673-4679.
[Renz 1993a] Renz, A.; Merlo, L.; Stitt, M. Partial purification from potato tubers of three fructokinases and three hexokinases which show differing organ and developmental specificity (1993), Planta, 190, 156-165.
[Renz 1993b] Renz, A.; Stitt, M. Substrate specificity and product inhibition of different forms of fructokinases and hexokinases in developing potato tubers (1993), Planta, 190, 166-175.
[Cesar 1997] Cesar, M.deC.; Colepicolo, P.; Rosa, C.D.; Rosa, R. Purification and properties of buffalo (Bubalus bubalis) erythrocyte hexokinase (1997), Comp. Biochem. Physiol. B, 118, 395-401.
[Muzi 2001] Muzi, M.; Freeman, S.D.; Burrows, R.C.; Wiseman, R.W.; Link, J.M.; Krohn, K.A.; Graham, M.M.; Spence, A.M. Kinetic characterization of hexokinase isoenzymes from glioma cells: Implications for FDG imaging of human brain tumors (2001), Nucl. Med. Biol., 28, 107-116.
[Cesar 2002] Cesar, M.deC.; Wilson, J.E. Functional characteristics of hexokinase bound to the type A and type B sites of bovine brain mitochondria (2002), Arch. Biochem. Biophys., 397, 106-112.
[Sindelar 2003] Sindelar, L.; Sindelarova, M. Hexokinases of tobacco leaves: Changes in the cytosolic and non-cytosolic isozyme complexes induced by tobacco mosaic virus infection (2003), Biol. Plant., 47, 413-419.
[Giese 2005] Giese, J.O.; Herbers, K.; Hoffmann, M.; Klosgen, R.B.; Sonnewald, U. Isolation and functional characterization of a novel plastidic hexokinase from Nicotiana tabacum (2005), FEBS Lett., 579, 827-831.
[Andreoni 2005] Andreoni, F.; Serafini, G.; Laguardia, M.E.; Magnani, M. Bovine hexokinase type I: full-length cDNA sequence and characterisation of the recombinant enzyme (2005), Mol. Cell. Biochem., 268, 9-18.
[Nishimasu 2006] Nishimasu, H.; Fushinobu, S.; Shoun, H.; Wakagi, T. Identification and characterization of an ATP-dependent hexokinase with broad substrate specificity from the hyperthermophilic archaeon Sulfolobus tokodaii (2006), J. Bacteriol., 188, 2014-2019.
[Nishimasu 2007] Nishimasu, H.; Fushinobu, S.; Shoun, H.; Wakagi, T. Crystal structures of an ATP-dependent hexokinase with broad substrate specificity from the hyperthermophilic archaeon Sulfolobus tokodaii (2007), J. Biol. Chem., 282, 9923-9931.
[Claeyssen 2007] Claeyssen, E.; Rivoal, J. Isozymes of plant hexokinase: occurrence, properties and functions (2007), Phytochemistry, 68, 709-731.
[Moisan 2011] Moisan, M.; Rivoal, J. Purification to homogeneity and characterization of nonproteolyzed potato (Solanum tuberosum) tuber hexokinase 1 (2011), Botany, 89, 289-299.
[Kim 2013] Kim, Y.; Heinzel, N.; Giese, J.; Koeber, J.; Melzer, M.; Rutten, T.; Von Wiren, N.; Sonnewald, U.; Hajirezaei, M. A dual role of tobacco hexokinase 1 in primary metabolism and sugar sensing (2013), Plant Cell Environ., 36, 1311-1327.
[Claeyssen 2013] Claeyssen, E.; Dorion, S.; Clendenning, A.; He, J.Z.; Wally, O.; Chen, J.; Auslender, E.L.; Moisan, M.C.; Jolicoeur, M.; Rivoal, J. The futile cycling of hexose phosphates could account for the fact that hexokinase exerts a high control on glucose phosphorylation but not on glycolytic rate in transgenic potato (Solanum tuberosum) roots (2013), PLoS ONE, 8, e53898.